Organism: Homo sapiens
Source: CollecTRI2
Regulator class: DNA-binding transcription factor
Content: signed links from curated resources and from text mining of abstracts (ExTRI2); counts in brackets are statements of an increase or a decrease

Activated targets (1):
- UBE2K (ubiquitin conjugating enzyme E2 K): ExTRI2; PMID 15581609

Regulator: KCMF1 (potassium channel modulatory factor 1)
